MNXR186330: reaction in the MetaNetX namespace

Reaction: a reduced two electron carrier (MNXM36) + all-trans-4,4'-diaponeurosporene (MNXM729587) + O2 (MNXM735438) = 4,4'-diaponeurosporen-1-ol (MNXM818721) + Acceptor (MNXM8975) + H2O (WATER)
Not balanced or not checked.
Compounds:
- a reduced two electron carrier (MNXM36; metacycM:Donor-H2), H4*, charge 0, SMILES [H][*]([H])([H])[H]
- all-trans-4,4'-diaponeurosporene (MNXM729587; chebi:62743), C30H42, charge 0, SMILES CC(C)=C/C=C/C(C)=C/C=C/C(C)=C/C=C/C=C(C)/C=C/C=C(\C)CCC=C(C)C
- O2 (MNXM735438; chebi:15379), O2, charge 0, SMILES O=O
- 4,4'-diaponeurosporen-1-ol (MNXM818721; metacycM:CPD-20648), C30H42O, charge 0, SMILES CC(C)=CCC/C(C)=C/C=C/C(C)=C/C=C/C=C(C)/C=C/C=C(C)/C=C/C=C(\C)CO
- Acceptor (MNXM8975; keggC:C00028)
- H2O (WATER; mnx:WATER), H2O, charge 0, SMILES [H]O[H]

The same reaction in each source database:
- MetaCyc RXN-19152: all-trans-4,4'-diaponeurosporene + dioxygen + a reduced two electron carrier => 4,4'-diaponeurosporen-1-ol + H2O + an oxidized electron carrier
- ModelSEED rxn45489: O2 + 4,4'-Diaponeurosporene + Donor-H2 = H2O + Acceptor + 4,4'-diaponeurosporen-1-ol
